Organism: Homo sapiens
Source: CollecTRI
Content: signed transcription factor to target gene interactions collected from curated and text-mined resources

Repressed targets (7):
- ABCA1 (ATP binding cassette subfamily A member 1): DoRothEA-A, HTRI, NTNU curated, TRRUST; PMID 15262183, 15922656
- ABCG1 (ATP binding cassette subfamily G member 1): GEREDB; PMID 11279031
- AMACR (alpha-methylacyl-CoA racemase): ExTRI, NTNU curated, TRRUST (sign from the factor's usual mode); PMID 19148275
- APOA1 (apolipoprotein A1): GOA; PMID 10748193
- APOE (apolipoprotein E): ExTRI (sign from the factor's usual mode); PMID 23469003
- FSHR (follicle stimulating hormone receptor): ExTRI, GEREDB, NTNU curated; PMID 12135607
- POMGNT1 (protein O-linked mannose N-acetylglucosaminyltransferase 1 (beta 1,2-)): SIGNOR, TRRUST; PMID 22419172

Transcription factor: ZNF202 (zinc finger protein 202)
